Organism: Bos taurus
Type: enzyme
General function: Energy production and conversion
Specific function: Core subunit of the mitochondrial membrane respiratory chain NADH dehydrogenase (Complex I) that is believed to belong to the minimal assembly required for catalysis. Complex I functions in the transfer of electrons from NADH to the respiratory chain. The immediate electron acceptor for the enzyme is believed to be ubiquinone.

## Associated metabolites
Ubiquinol; QH2; NADH; Ubiquinone; Ubiquinol-6

Protein: NADH-ubiquinone oxidoreductase chain 2 (gene ND2, UniProt Q8HBM0, BMDBP00338)